Antibiotic biosynthesis in Streptomyces pristinaespiralis

Class: Antibiotic biosynthesis

Member: Aminodeoxychorismate synthase, gene papA, UniProt P72539, EC 2.6.1.85
  chorismate + L-glutamine => 4-amino-4-deoxychorismate + L-glutamate [RHEA:11672] PMID:9044253
  Function: Involved in pristinamycin I biosynthesis (PubMed:9044253). Catalyzes the biosynthesis of 4-amino-4-deoxychorismate (ADC) from chorismate and glutamine (By similarity).
  Evidence for the pathway: experimental (PMID:9044253)
Member: 4-amino-4-deoxychorismate mutase, gene papB, UniProt P72541, EC 5.4.99.67
  4-amino-4-deoxychorismate => 4-amino-4-deoxyprephenate [RHEA:59376] PMID:9044253
  Evidence for the pathway: experimental (PMID:9044253)
Member: 4-amino-4-deoxyprephenate dehydrogenase, gene papC, UniProt P72540, EC 1.3.1.121
  4-amino-4-deoxyprephenate + NAD(+) => 3-(4-aminophenyl)pyruvate + CO2 + NADH + H(+) [RHEA:59380] PMID:9044253
  Function: Involved in pristinamycin I biosynthesis (PubMed:9044253). Probably catalyzes the formation of 3-(4-aminophenyl)pyruvate from 4-amino-4-deoxyprephenate (Probable).
  Evidence for the pathway: experimental (PMID:9044253)
Member: 4-amino-L-phenylalanine/4-methylamino-L-phenylalanine methyltransferase, gene papM, UniProt P72542, EC 2.1.1.-
  4-amino-L-phenylalanine + S-adenosyl-L-methionine => 4-methylamino-L-phenylalanine + S-adenosyl-L-homocysteine + H(+) [RHEA:67960] PMID:9044253
  4-methylamino-L-phenylalanine + S-adenosyl-L-methionine => 4-dimethylamino-L-phenylalanine + S-adenosyl-L-homocysteine + H(+) [RHEA:67964] PMID:9044253
  Evidence for the pathway: experimental (PMID:9044253)
